Tyramine (cpd00374) in ModelSEED biochemistry

formula C8H12NO, charge 1, mass 138.0; SMILES [NH3+]CCc1ccc(O)cc1; InChIKey DZGWFCGJZKJUFP-UHFFFAOYSA-O

Synonyms: 2-(4-hydroxyphenyl)ethanaminium; 2-(p-hydroxyphenyl)ethylamine; 2-(p-Hydroxyphenyl)ethylamine; 4-(2-aminoethyl)phenol; p-hydroxyphenethylamine; p-tyramine; para-tyramine; tyraminium cation

KEGG C00483; MetaCyc TYRAMINE; ChEBI 327995; BiGG tym

Formed in:
- H+ + L-Tyrosine => CO2 + Tyramine (rxn00529, EC 4.1.1.25, 4.1.1.28)
- H+ [outside] + Tyramine [outside] <=> H+ [inside] + Tyramine [inside] (rxn05686)
- Tyramine [inside] <=> Tyramine [outside] (rxn09335)
- Norbelladine => Tyramine + Protocatechualdehyde (rxn12083)
- H2O + NAD + Dopamine => NADH + O2 + ADP + Tyramine (rxn31661, EC 1.14.13.-)
- H2O + Octopamine => O2 + L-Ascorbate + H+ + Tyramine (rxn43003, EC 1.14.17.-)
- H2O + N-acetyltyramine <=> Acetate + Tyramine (rxn56262)
- S-Adenosyl-L-methionine + 2 Donor-H2 + a peptide containing Xaa-Tyr-Gly motif <=> L-Methionine + Tyramine + 5'-Deoxyadenosine + 2 Acceptor + a peptide containing 2-oxo-beta-amino acid-Gly (rxn60604)
Consumed in:
- H2O + O2 + Tyramine => NH3 + H2O2 + 4-Hydroxyphenylacetaldehyde (rxn01715, EC 1.4.3.21, 1.4.3.4)
- NADH + O2 + H+ + Tyramine => H2O + NAD + Dopamine (rxn01716, EC 1.14.13.-, 1.14.18.1)
- S-Adenosyl-L-methionine + Tyramine <=> S-Adenosyl-homocysteine + H+ + N-Methyltyramine (rxn01717, EC 2.1.1.27)
- Feruloyl-CoA + Tyramine <=> CoA + H+ + N-Feruloyltyramine (rxn01718, EC 2.3.1.110)
- Tyramine => 4-Hydroxyphenylacetaldehyde (rxn24117)
- Tyramine + 2-methylamine-furan phosphate => Phosphate + p-(beta-aminoethyl)phenoxy-methyl-2-(aminomethyl)furan (rxn24631)
- Tyramine + Cinnamoyl-CoA <=> CoA + H+ + cinnamoyltyramine (rxn25098, EC 2.3.1.110)
- Sinapoyl-CoA + Tyramine <=> CoA + H+ + sinapoyltyramine (rxn25099, EC 2.3.1.110)
- 4-Coumaroyl-CoA + Tyramine <=> CoA + H+ + p-coumaroyltyramine (rxn25100, EC 2.3.1.110)
- Tyramine => Dopamine (rxn25956)
- Tyramine + Protocatechualdehyde => H2O + H+ + norcraugsodine (rxn41580, EC 4.3.3.-)
- H2O + Tyramine + Acceptor <=> NH3 + 4-Hydroxyphenylacetaldehyde + Donor-H2 (rxn42786, EC 1.4.99.-)
- ATP + L-Glutamate + Tyramine <=> ADP + Phosphate + H+ + gamma-glutamyltyramine (rxn47516, EC 6.3.4.24)
- H2O + Tyramine + 2 Oxidized azurin <=> NH3 + 2 H+ + 4-Hydroxyphenylacetaldehyde + 2 Reduced azurin (rxn54226)
- O2 + L-Ascorbate + H+ + Tyramine => H2O + Octopamine + L-dehydroascorbate (rxn54227)
- 2 H+ + Tyramine + Protocatechualdehyde + Donor-H2 <=> H2O + Norbelladine + Sulfur-Acceptors (rxn55417)
- Acetyl-CoA + Tyramine <=> CoA + H+ + N-acetyltyramine (rxn56029)
- Butyryl-CoA + Tyramine <=> CoA + H+ + N-butanoyltyramine (rxn56034)
- Tyramine + Hexanoyl-CoA <=> CoA + H+ + N-hexanoyltyramine (rxn56035)
- O2 + 2 Tyramine => 2 Dopamine (rxn56121)
- O2 + Tetrahydrobiopterin + Tyramine => Dopamine + 4alpha-hydroxy-5,6,7,8-tetrahydrobiopterin (rxn59483)